EC 1.1.1.296: dihydrocarveol dehydrogenase

Other names: carveol dehydrogenase
Class: Oxidoreductases (EC 1.-.-.-) > Acting on the CH-OH group of donors (EC 1.1.-.-) > With NAD(+) or NADP(+) as acceptor (EC 1.1.1.-)
Reaction catalysed:
- dihydrocarveol + NAD(+) = dihydrocarvone + NADH + H(+)
Rhea reactions: dihydrocarveol + NAD(+) = dihydrocarvone + NADH + H(+) (RHEA:32387); (1R,2R,4R)-dihydrocarveol + NAD(+) = (1R,4R)-dihydrocarvone + NADH + H(+) (RHEA:32391); (1S,2S,4S)-dihydrocarveol + NAD(+) = (1S,4S)-dihydrocarvone + NADH + H(+) (RHEA:32395); (1S,2R,4S)-neodihydrocarveol + NAD(+) = (1S,4S)-dihydrocarvone + NADH + H(+) (RHEA:32399); (1R,2S,4R)-neodihydrocarveol + NAD(+) = (1R,4R)-dihydrocarvone + NADH + H(+) (RHEA:32403); (1R,2S,4S)-neoisodihydrocarveol + NAD(+) = (1R,4S)-isodihydrocarvone + NADH + H(+) (RHEA:32407); (1R,2R,4S)-isodihydrocarveol + NAD(+) = (1R,4S)-isodihydrocarvone + NADH + H(+) (RHEA:32411); (1S,2S,4R)-isodihydrocarveol + NAD(+) = (1S,4R)-isodihydrocarvone + NADH + H(+) (RHEA:32415); (1S,2R,4R)-neoisodihydrocarveol + NAD(+) = (1S,4R)-isodihydrocarvone + NADH + H(+) (RHEA:32419)
Comments:
- This enzyme from the Gram-positive bacterium Rhodococcus erythropolis DCL14 forms part of the carveol and dihydrocarveol degradation pathway.
- Accepts all eight stereoisomers of menth-8-en-2-ol as substrate, although some isomers are converted faster than others.
- The preferred substrates are (+)-neoisodihydrocarveol, (+)-isodihydrocarveol, (+)-dihydrocarveol and (-)-isodihydrocarveol.
